Hepatitis B Virus cccDNA Formation
Mechanism of Hepatitis B Virus cccDNA Formation. Lei Wei, et al. Viruses. 2021 Aug;13(8):1463. PMC8402782, F1

The HBV life cycle and cccDNA biogenesis. HBV life cycle is a multi-step process composed of viral entry, cccDNA biogenesis, progeny nucleocapsid production, virion formation, and egress. Viral entry is mediated by NTCP, heparin sulfate proteoglycans (HSPGs, such as glypican 5), and EGFR on the surface of hepatocytes. cccDNA biogenesis is an essential process to establish infection, which consists of three distinct steps: nuclear transport of rcDNA and uncoating, repair of rcDNA to form cccDNA, and cccDNA chromatinization. cccDNA can serve as the template for pre-genomic and precore mRNAs and multiple sub-genomic mRNAs, which can be translated to several viral proteins, including HBV POL, core antigen (capsid), surface antigens, HBx, and core-antigen related proteins (not shown). Progeny nucleocapsid production is initiated by the binding of HBV POL to pre-genomic mRNA, which triggers the packaging (encapsidation) and synthesis of rcDNA. The resultant nucleocapsids can either be re-imported into the nucleus, and the rcDNA repaired to form cccDNA and maintain cccDNA pool through the intracellular amplification pathway, or it can be enveloped in the multivesicular body (MVB) to complete virion assembly. Subsequent virion egress completes the HBV life cycle.
